Data on one enzyme class from the literature (BRENDA)
Reaction: 5-Aminosalicylate + O2 = (2Z,4E)-4-amino-6-oxohepta-2,4-dienedioate

Natural substrates and products:
- 5-aminosalicylate + O2 -> (2Z,4E)-4-amino-6-oxohepta-2,4-dienedioate (the enzyme participates in the metabolism of 5-aminosalicylate); Pusillimonas noertemannii [Stolz 1992]
- 5-aminosalicylate + O2 -> (2Z,4E)-4-amino-6-oxohepta-2,4-dienedioate (the enzyme plays an important physiological role in 3-aminobenzoate degradation in Comamonas sp. strain QT12); Comamonas thiooxydans [Yu 2018]

Substrates and products:
- no activity is detected in reaction with salicylate; Comamonas thiooxydans [Yu 2018]
- 1-hydroxy-2-naphthoate + O2 -> (3Z)-4-(2-carboxyphenyl)-2-oxobut-3-enoate (oxidized by MabB at a rate less than 1% of that observed for 5-aminosalicylate); Comamonas thiooxydans [Yu 2018]
- 5-aminosalicylate + O2 -> (2Z,4E)-4-amino-6-oxohepta-2,4-dienedioate (the enzyme exhibits no activity with gentisate); Pusillimonas noertemannii [Stolz 1992]
- 5-aminosalicylate + O2 -> (2Z,4E)-4-amino-6-oxohepta-2,4-dienedioate (the two oxygen atoms incorporated into the product are both from the dioxygen molecule. Both 5-aminosalicylate and gentisate can be converted by MabB. The catalytic efficiency of MabB for 5-aminosalicylate is much higher (about 70fold) than that for gentisate); Comamonas thiooxydans [Yu 2018]
- gentisate + O2 -> maleylpyruvate (the two oxygen atoms incorporated into the product are both from the dioxygen molecule. Both 5-aminosalicylate and gentisate can be converted by MabB. The catalytic efficiency of MabB for 5-aminosalicylate is much higher (about 70fold) than that for gentisate); Comamonas thiooxydans [Yu 2018]

Metals and ions:
- Fe2+ (Fe2+-dependent enzyme); Pusillimonas noertemannii [Stolz 1992]
- Fe2+ (required for the catalytic activity of the purified enzyme, nonheme iron dioxygenase. The enzyme activity of MabB increases about 2.3fold with the addition of 0.25 mM Fe2+, and 74% enzyme activity is observed when 0.25 mM Fe3+ is added); Comamonas thiooxydans [Yu 2018]

Inhibitors (-):
- 1,10-phenanthroline (0.01 mM, 89% inhibition); Comamonas thiooxydans [Yu 2018]
- EDTA (1 mM, 31% inhibition); Comamonas thiooxydans [Yu 2018]
- SDS (1 mM, complete inhibition); Comamonas thiooxydans [Yu 2018]

KM:
- 0.052 mM for 5-Aminosalicylate (pH 8.0, 25°C, wild-type enzyme); Comamonas thiooxydans [Yu 2018]
- 0.823 mM for gentisate (pH 8.0, 25°C, wild-type enzyme); Comamonas thiooxydans [Yu 2018]

Function:
- malfunction (the mabB-disrupted mutant loses the ability to grow on 3-aminobenzoate); Comamonas thiooxydans [Yu 2018]
- metabolism (the enzyme participates in the metabolism of 5-aminosalicylate); Pusillimonas noertemannii [Stolz 1992]
- metabolism (the enzyme plays an important physiological role in 3-aminobenzoate degradation in Comamonas sp. strain QT12); Comamonas thiooxydans [Yu 2018]

Expression:
- up-regulated (the enzyme is induced by 3-aminobenzoate or its degradation intermediates); Comamonas thiooxydans [Yu 2018]

Variants:
- G93A (the mutant enzyme shows the ability to oxidize salicylate, the wild-type enzyme shows no activity with salicylate); Comamonas thiooxydans [Yu 2018]
- H107A (mutant enzyme shows no enzymatic activity); Comamonas thiooxydans [Yu 2018]
- H109A (mutant enzyme shows no enzymatic activity); Comamonas thiooxydans [Yu 2018]
- H150A (mutant enzyme shows no enzymatic activity); Comamonas thiooxydans [Yu 2018]

Subunits:
- x * 45000, SDS-PAGE; Comamonas thiooxydans [Yu 2018]

Molecular weight:
- 45000 Da (SDS-PAGE); Comamonas thiooxydans [Yu 2018]

pH optimum:
- 7.5-8; Comamonas thiooxydans [Yu 2018]

pH range:
- 6.5-9 (pH 6.5: about 50% of maximal activity, pH 9.0: about 40% of maximal activity); Comamonas thiooxydans [Yu 2018]

Temperature optimum:
- 10 °C; Comamonas thiooxydans [Yu 2018]

Temperature range:
- 10-45 °C (10°C: maximal activity, 45°C: about 60% of maximal activity); Comamonas thiooxydans [Yu 2018]

pH stability:
- 8 (23°C, 100 mM-Tris/HCl, 20 h, activity is completely abolished); Pusillimonas noertemannii [Stolz 1992]

Thermal stability:
- 23 °C (pH 8.0, 100 mM-Tris/HCl, 20 h, activity is completely abolished); Pusillimonas noertemannii [Stolz 1992]

Storage:
- 23°C, pH 8.0, 100 mM-Tris/HCl, 20 h, activity is completely abolished; Pusillimonas noertemannii [Stolz 1992]

Cloning:
- heterologously expressed in Escherichia coli as a His-tagged enzyme; Comamonas thiooxydans [Yu 2018]

Enzyme: EC 1.13.11.86: 5-aminosalicylate 1,2-dioxygenase.
Class: Oxidoreductases > Acting on single donors with incorporation of molecular oxygen (oxygenases) > With incorporation of two atoms of oxygen
Synonyms: 5AS 1,2-dioxgenase, mabB
BRENDA pathways: 3-phenylpropionate degradation
KEGG pathways: Microbial metabolism in diverse environments; Tyrosine metabolism
MetaCyc pathways: gentisate degradation I; gentisate degradation II; salicylate degradation IV
Protein:
- Pusillimonas noertemannii [Stolz 1992]
- mabB (A0A1V0ELS9); Comamonas thiooxydans [Yu 2018]
Names used:
- 5AS 1,2-dioxygenase; Pusillimonas noertemannii [Stolz 1992]
- mabB; Comamonas thiooxydans [Yu 2018]

References:
[Stolz 1992] Stolz, A.; Noertemann, B.; Knackmuss, H.J. Bacterial metabolism of 5-aminosalicylic acid. Initial ring cleavage (1992), Biochem. J., 282, 675-680 .
[Yu 2018] Yu, H.; Zhao, S.; Guo, L. Novel Gene encoding 5-aminosalicylate 1,2-dioxygenase from Comamonas sp. strain QT12 and catalytic properties of the purified enzyme (2018), J. Bacteriol., 200, e00395-17 .